# p14-Mp1-Erk1/2 complex

Organism: Mus musculus
Source: CORUM
Cell line: EpH4 cells
Purification: cosedimentation through density gradients
Reference: PMID 11266467

Subunits (4):
- Mapk3 (mitogen-activated protein kinase 3): Mitogen-activated protein kinase 3
- Lamtor2 (late endosomal/lysosomal adaptor, MAPK and MTOR activator 2): Ragulator complex protein LAMTOR2
- Lamtor3 (late endosomal/lysosomal adaptor, MAPK and MTOR activator 3): Ragulator complex protein LAMTOR3
- Mapk1 (mitogen-activated protein kinase 1): Mitogen-activated protein kinase 1

Functions: MAPK cascade; plasma membrane
